# CD44
Organism: Homo sapiens
Protein name: CD44 antigen

Receptors in cell-cell communication lists:
SELE (E-selectin): listed by CellPhoneDB v5, ConnectomeDB2025, ICELLNET v2, NicheNet v2, connectomeDB2020; most lists have ligand and receptor the other way round; ligand-receptor; Cell adhesion; plasma membrane ligand; PMID 29777742, 11402070
HAS2 (Hyaluronan synthase 2): listed by Baccin 2019 (via LIANA), HPMR (via LIANA), NicheNet v2; most lists have ligand and receptor the other way round
ACVR2B (Activin receptor type-2B): listed by Cellinker (via LIANA), NicheNet v2
CLDN7 (Claudin-7): listed by Cellinker (via LIANA), NicheNet v2
EPCAM (Epithelial cell adhesion molecule): listed by Cellinker (via LIANA), NicheNet v2
CSPG4 (Chondroitin sulfate proteoglycan 4): listed by ICELLNET v2; PMID 29812912
TYROBP (TYRO protein tyrosine kinase-binding protein): listed by CellPhoneDB v5; ligand-receptor; PMID 31900164